Organism: Saccharomyces cerevisiae S288C
Source: YHTP2008, clusters from affinity purification and mass spectrometry

Subunits:
1. YAK1
2. YPL247C

Complex: High-throughput cluster 311